Curated chemical-gene interactions, Comparative Toxicogenomics Database
Organism: Bos taurus

Interactions in context:
- [CAT protein results in decreased abundance of Hydrogen Peroxide] which results in decreased reduction of the compound (PMID 19231354)

Compound: bis(2,9-dimethyl-1,10-phenanthroline)copper(II) (MeSH C505200)
